Plastid and cytoplasmic origins of 1O2-mediated transcriptomic responses
Plastid and cytoplasmic origins of 1O2-mediated transcriptomic responses. Eugene Koh, et al. Front Plant Sci. 2022;13:982610. PMC9676463, F9

Plastid and cytoplasmic origins of 1O2. The flu mutant in the dark, or application of ALA, leads to the accumulation of chlorophyll metabolites and production of 1O2 in the cytoplasm in the light. It is currently unknown if the export of these metabolites occurs via specialized transport proteins or via membrane leakage. In the cytoplasm, 1O2 efficiently and selectively oxidizes guanosine residues in RNA that then inhibit translation lowering the levels of rapidly turning over repressors of transcription. The decrease in repressors will initiate the 1O2 transcriptome signature that resembles the transcriptome of CHX, an inhibitor of 80S ribosome translation. The EX1 mutant pathway has been shown to attenuate flu-mediated cell death, but how EX1 signals are transported outside the chloroplast and elicits nuclear signaling is currently unknown. In the light, the ch1 mutant or application of DCMU will induce 1O2 locally in the chloroplast and initiate a transcriptome response that is distinct from cytoplasmic 1O2 (area in grey). It has been shown that BCC can serve as a signaling intermediate in the Ch1 mutant and HL stress, but its mechanism of action is currently unknown. However, under conditions of high light and cold the increased levels of 1O2 initiate chloroplast leakage and production of 1O2 in the cytoplasm leading to a 1O2 transcriptome signature of cytoplasmic origin.
